Automatic matches of the figure's words to Homo sapiens gene names (unchecked): MT1JP, NCAPG2, PTPA, PTPRA, ESX1, TNNT1

Caption: Overview of cell death pathways modulated by Mtb through their virulence factors. Mtb can use its various virulence factors as inductors (red arrows) or inhibitors (black inhibitors) of diverse cell death mechanisms to orchestrate the infection process; as well, it allows it to disseminate and replicate for its survival
Paper: Virulence Factors of Mycobacterium tuberculosis as Modulators of Cell Death Mechanisms. Lucero A. Ramon-Luing, et al. Pathogens. 2023 Jun;12(6). PMC10304248, F4
Pathway figure: Cell death pathways modulated by Mtb through their virulence factors
